EC 3.1.2.1: acetyl-CoA hydrolase (BRENDA) (part 2 of 2)

Molecular weight:
- 124000 Da (gel filtration); Rattus norvegicus [Suematsu 2001]
- 135000 Da; Rattus norvegicus [Isohashi 1984, Nakanishi 1988]
- 135000 Da (gel filtration, dialysis of the enzyme, dimeric form); Rattus norvegicus [Isohashi 1983a]
- 136000 Da (gel filtration, cytosolic native enzyme in the presence of 2 mM ATP, dimeric form); Rattus norvegicus [Söling 1985]
- 155000 Da (gel filtration); Rattus norvegicus [Robinson 1976]
- 157000 Da (gel filtration, mitochondrial enzyme); Rattus norvegicus [Söling 1985]
- 160000 Da (sedimentation velocity in a sucrose density gradient); Rattus norvegicus [Robinson 1976]
- 182000 Da (gel filtration, mutant form lacking START domain, pre-incubation with ATP, tetramer); Mus musculus [Horibata 2013]
- 232000 Da (gel filtration); Ascaris suum [De Mata 1997]
- 240000 Da; Rattus norvegicus [Isohashi 1983a]
- 240000 Da (gel filtration); Rattus norvegicus [Prass 1980]
- 245000 Da (gel filtration, cytosolic native enzyme in the presence of 2 mM ATP, tetrameric form); Rattus norvegicus [Söling 1985]
- 322000 Da (gel filtration, wild-type, pre-incubation with ATP, tetramer); Mus musculus [Horibata 2013]
- 340000 Da (equilibrium centrifugation); Rattus norvegicus [Prass 1980]
- 43000 Da (x * 43000, SDS-PAGE); Rattus norvegicus [Yamashita 2006]
- 58370 Da (cDNA sequence); Saccharomyces cerevisiae [Lee 1990]
- 62000 Da (2 * 62000, SDS-PAGE); Rattus norvegicus [Suematsu 2001]
- 62017 Da (2 * 62017, calculation from nucleotide sequence); Rattus norvegicus [Suematsu 2001]
- 63000 Da (2 * 63000, SDS-PAGE); Rattus norvegicus [Isohashi 1983a]
- 64000 Da (4 * 64000, SDS-PAGE); Rattus norvegicus [Prass 1980]
- 68000 Da (SDS-PAGE gel electrophoresis, the cold labile cytosolic acetyl-CoA hydrolase); Rattus norvegicus [Söling 1985]
- 77000 Da (4 * 77000 kDa, 45% of wild-type form active tetramers. 55.7% of mutant form lacking START domain form a mixture of active tetramers (31%) and dimers 23.9%); Mus musculus [Horibata 2013]
- 88000 Da (gel filtration, mutant form lacking START domain, pre-incubation with ATP, dimer); Mus musculus [Horibata 2013]

pH optimum:
- 7.5 (assay at); Mus musculus, Homo sapiens [Laurieri 2014]
- 8 (assay at); Mus musculus [Horibata 2013]
- 8.1; Rattus norvegicus [Robinson 1976]
- 8.3 (assay at); Rattus norvegicus [Yamashita 2006]

pH range:
- 6.5-8.5 (activity enhanced at higher pH); Rattus norvegicus [Namboodiri 1982]
- 7.5-8.5; Pisum sativum [Zeiher 1990]

Temperature optimum:
- 25 °C (assay at); Rattus norvegicus [Yamashita 2006]
- 37 °C (assay at); Mus musculus, Homo sapiens [Horibata 2013, Laurieri 2014]
- 37 °C (warming at 37°C after cold exposure is optimal for reactivation); Rattus norvegicus [Isohashi 1984]

pH stability:
- 7-8 (purified dimeric enzyme fairly stable in potassium phosphate buffer of pH 7.0-8.0); Rattus norvegicus [Isohashi 1984]

Thermal stability:
- 25 °C; Rattus norvegicus [Isohashi 1983a]
- 25-37 °C; Rattus norvegicus [Prass 1980, Isohashi 1983a, Isohashi 1983b, Nakanishi 1988]
- 4 °C; Rattus norvegicus [Prass 1980, Nakanishi 1988]
- 4 °C (60 min, about 75% loss of activity. Cold-inactivation can partially be abolished through incubation at 37°C in presence of 0.16 mM Triton X-100); Mus musculus [Suematsu 2002]
- 4 °C (unstable); Rattus norvegicus [Isohashi 1983a]

Stability:
- sulfhydryl compounds, glycerol and high ionic strength in the range of 0.2-0.4 mM enhances stability during purification; Rattus norvegicus [Robinson 1976]

Storage:
- -90°C; Rattus norvegicus [Prass 1980]
- 4 months, 4°C; Rattus norvegicus [Robinson 1976]

Oxidation stability:
- L-ascorbic acid and Cu2+, inactivation irreversible; Rattus norvegicus [Nakanishi 1985]

Crystal structure:
- acetyl-CoA hydrolase is crystallized using the hanging-drop vapour-diffusion technique at pH 8.5 and 17°C using ammonium phosphate as a precipitant. Optimized crystals diffract to 2.0 A resolution; Neisseria meningitidis [Khandokar 2013]

Cloning:
- acu-8 gene mutant, sequence resembles Saccharomyces cerevisiae glucose-repressible acetyl-CoA-hydrolase; Neurospora crassa [Connerton 1992]
- expressed in Escherichia coli as a His-tagged fusion protein; Neisseria meningitidis, Mus musculus [Khandokar 2013, Horibata 2013]
- expression in Escherichia coli; Acidaminococcus fermentans [Mack 1997]
- expression in Sf9 cells; Rattus norvegicus [Suematsu 2001]
- expression in Spodoptera frugiperda; Mus musculus [Suematsu 2002]
- functional overexpression of the enzyme in Nicotiana tabacum cv. Samsun mitochondria using the Agrobacterium transfection system; Saccharomyces cerevisiae [Bender-Machado 2004]
- functionally expressed in Sf9 insect cells; Homo sapiens [Suematsu 2006]

Purification:
- 1375fold; Rattus norvegicus [Robinson 1976]
- 14000fold; Rattus norvegicus [Prass 1980]
- 2.4fold; Ascaris suum [De Mata 1997]
- 27.2fold from liver mitochondria in a 5-step chromatographical procedure; Rattus norvegicus [Yamashita 2006]
- 4600fold; Rattus norvegicus [Isohashi 1983a]
- 4fold; Ascaris suum [De Mata 1997]
- recombinant enzyme; Saccharomyces cerevisiae [Buu 2003]
- using Ni-NTA chromatography; Neisseria meningitidis, Mus musculus [Khandokar 2013, Horibata 2013]

Renaturation:
- from cold inactivation; Rattus norvegicus [Isohashi 1983b, Isohashi 1984]

Names used:
- (HUMN)NAT1; Homo sapiens [Laurieri 2014]
- (MOUSE)NAT2; Mus musculus [Laurieri 2014]
- acetyl CoA hydrolase; Saccharomyces cerevisiae, Yarrowia lipolytica [Bender-Machado 2004, Yu 2018]
- acetyl-CoA decarbonylase synthase enzyme complex; Methanosarcina barkeri [Grahame 1995]
- acetyl-CoA hydrolase; Mus musculus, Neisseria meningitidis, Rattus norvegicus [Suematsu 2002, Khandokar 2013, Horibata 2013]
- acetyl-CoA thiol esterase; Anaerocolumna aminovalerica [Barker 1987]
- ACH; Rattus norvegicus [Yamashita 2006]
- ACH1; Saccharomyces cerevisiae, Candida albicans, Yarrowia lipolytica [Carman 2008, Yu 2018]
- Ach1p; Saccharomyces cerevisiae [Buu 2003]
- Acot12; Rattus norvegicus, Mus musculus [Horibata 2013]
- CACH; Mus musculus, Rattus norvegicus, Homo sapiens [Suematsu 2002, Suematsu 2001, Suematsu 2006]
- human arylamine N-acetyltransferase Type 1; Homo sapiens [Laurieri 2014]
- mouse arylamine N-acetyltransferase Type 2; Mus musculus [Laurieri 2014]

References:
[Robinson 1976] Robinson, J.B.; Mahan, D.E.; Koeppe, R.E. Studies on rat brain acyl-coenzyme A hydrolase (short chain) (1976), Biochem. Biophys. Res. Commun., 71, 959-965.
[Prass 1980] Prass, R.L.; Isohashi, F.; Utter, M.F. Purification and characterization of an extramitochondrial acetyl coenzyme A hydrolase from rat liver (1980), J. Biol. Chem., 255, 5215-5223.
[Namboodiri 1982] Namboodiri, M.A.A.; Favilla, J.T.; Klein, D.C. Activation of pineal acetyl coenzyme A hydrolase by disulfide peptides (1982), J. Biol. Chem., 257, 10030-10032.
[Isohashi 1983a] Isohashi, F.; Nakanishi, Y.; Sakamoto, Y. Effects of nucleotides on a cold labile acetyl-CoA hydrolase from the supernatant fraction of rat liver (1983), Biochemistry, 22, 584-590.
[Isohashi 1983b] Isohashi, F.; Nakanishi, Y.; Sakamoto, Y. Factors affecting the cold inactivation of an acetyl-coenzyme-A hydrolase purified from the supernatant fraction of rat liver (1983), Eur. J. Biochem., 134, 447-452.
[Isohashi 1984] Isohashi, F.; Nakanishi, Y.; Matsunaga, T.; Sakamoto, Y. A cold-labile acetyl-coenzyme-A hydrolase from the supernatant fraction of rat liver. Reactivation and reconstitution of the active species from the inactive monomer (1984), Eur. J. Biochem., 142, 177-181.
[Söling 1985] Söling, H.D.; Rescher, C. On the regulation of cold-labile cytosolic and of mitochondrial acetyl-CoA hydrolase in rat liver (1985), Eur. J. Biochem., 147, 111-117.
[Nakanishi 1985] Nakanishi, Y.; Isohashi, F.; Matsunaga, T.; Sakamoto, Y. Oxidative inactivation of an extramitochondrial acetyl-CoA hydrolase by autoxidation of L-ascorbic acid (1985), Eur. J. Biochem., 152, 337-342.
[Nakanishi 1988] Nakanishi, Y.; Isohashi, F.; Ebisuno, S.; Sakamoto, Y. Binding of nucleotides to an extramitochondrial acetyl-CoA hydrolase from rat liver (1988), Biochemistry, 27, 4822-4826.
[Barker 1987] Barker, H.A.; D'Ari, L.; Kahn, J. Enzymatic reactions in the degradation of 5-aminovalerate by Clostridium aminovalericum (1987), J. Biol. Chem., 262, 8994-9003.
[Mack 1997] Mack, M.; Buckel, W Conversion of glutaconate CoA-transferase from Acidaminococcus fermentans into an acyl-CoA hydrolase by site-directed mutagenesis (1997), FEBS Lett., 405, 209-212.
[Lee 1990] Lee, F.J.S.; Lin, L.W.; Smith, J.A. A glucose-repressible gene encodes acetyl-CoA hydrolase from Saccharomyces cerevisiae (1990), J. Biol. Chem., 265, 7413-7418.
[De Mata 1997] De Mata, Z.S.; de Bryn, B.; Saz, H.J. Acetyl-CoA hydrolase activity and function in Ascaris suum muscle mitochondria (1997), Comp. Biochem. Physiol. B, 166, 379-383.
[Zeiher 1990] Zeiher, C.A.; Randall, D.D. Identification and characterization of mitochondrial acetyl-coenzyme A hydrolase from Pisum sativum L. seedlings (1990), Plant Physiol., 94, 20-27.
[Grahame 1995] Grahame, D.A.; de Moll, E. Substrate and accessory protein requirements and thermodynamics of acetyl-CoA synthesis and cleavage in Methanosarcina barkeri (1995), Biochemistry, 34, 4617-4624.
[Connerton 1992] Connerton, I.F.; McCullough, W.; Fincham, J.R.S. An acetate-sensitive mutant of Neurospora crassa deficient in acetyl-CoA hydrolase (1992), J. Gen. Microbiol., 138, 1797-1800.
[Suematsu 2002] Suematsu, N.; Okamoto, K.; Isohashi, F. Mouse cytosolic acetyl-CoA hydrolase, a novel candidate for a key enzyme involved in fat metabolism: cDNA cloning, sequencing and functional expression (2002), Acta Biochim. Pol., 49, 937-945.
[Suematsu 2001] Suematsu, N.; Okamoto, K.; Shibata, K.; Nakanishi, Y.; Isohashi, F. Molecular cloning and functional expression of rat liver cytosolic acetyl-CoA hydrolase (2001), Eur. J. Biochem., 268, 2700-2709.
[Buu 2003] Buu, L.M.; Chen, Y.C.; Lee, F.J. Functional characterization and localization of acetyl-CoA hydrolase, Ach1p, in Saccharomyces cerevisiae (2003), J. Biol. Chem., 278, 17203-17209.
[Yamashita 2006] Yamashita, H.; Itsuki, A.; Kimoto, M.; Hiemori, M.; Tsuji, H. Acetate generation in rat liver mitochondria: acetyl-CoA hydrolase activity is demonstrated by 3-ketoacyl-CoA thiolase (2006), Biochim. Biophys. Acta, 1761, 17-23.
[Bender-Machado 2004] Bender-Machado, L.; Bäuerlein, M.; Carrari, F.; Schauer, N.; Lytovchenko,A.; Gibon, Y.; Kelly, A.A.; Ehlers Loureiro, M.; Müller-Röber, B.; Willmitzer, L.; Fernie, A.R. Expression of a yeast acetyl CoA hydrolase in the mitochondrion of tobacco plants inhibits growth and restricts photosynthesis (2004), Plant Mol. Biol., 55, 645-662.
[Suematsu 2006] Suematsu, N.; Isohashi, F. Molecular cloning and functional expression of human cytosolic acetyl-CoA hydrolase (2006), Acta Biochim. Pol., 53, 553-561.
[Carman 2008] Carman, A.J.; Vylkova, S.; Lorenz, M.C. Role of acetyl coenzyme A synthesis and breakdown in alternative carbon source utilization in Candida albicans (2008), Eukaryot. Cell, 7, 1733-1741.
[Khandokar 2013] Khandokar, Y.B.; Londhe, A.; Patil, S.; Forwood, J.K. Expression, purification and crystallization of acetyl-CoA hydrolase from Neisseria meningitidis (2013), Acta Crystallogr. Sect. F, 69, 1303-1306.
[Horibata 2013] Horibata, Y.; Ando, H.; Itoh, M.; Sugimoto, H. Enzymatic and transcriptional regulation of the cytoplasmic acetyl-CoA hydrolase ACOT12 (2013), J. Lipid Res., 54, 2049-2059.
[Laurieri 2014] Laurieri, N.; Dairou, J.; Egleton, J.E.; Stanley, L.A.; Russell, A.J.; Dupret, J.M.; Sim, E.; Rodrigues-Lima, F. From arylamine N-acetyltransferase to folate-dependent acetyl CoA hydrolase: impact of folic acid on the activity of (HUMAN)NAT1 and its homologue (MOUSE)NAT2 (2014), PLoS ONE, 9, e96370.
[Yu 2018] Yu, Q.; Cui, Z.; Zheng, Y.; Huo, H.; Meng, L.; Xu, J.; Gao, C. Exploring succinic acid production by engineered Yarrowia lipolytica strains using glucose at low pH (2018), Biochem. Eng. J., 139, 51-56 .